Characterised fungal biosynthetic genes: subglutinols (FunBGCs)

Organism: Arthrinium sacchari Kumo-3

Genes, in cluster order
- dpasE (476 aa, +): FAD-dependent monooxygenase DpasE

References: PMID 32286350